# RONEMUS_AGO1-9_21D_1.5X_DN

Organism: Arabidopsis thaliana
Source: PlantGSEA

Down-regulated by ago1-9 21d 1.5X (ANOVA 0.01) (Table S4 PubmedID:16798886)

Genes (140):
AAP2, AGO1, AGP26, AGT, APG2, AT1G03140, AT1G09750, AT1G21000, AT1G22610, AT1G22690, AT1G49470, AT1G51400, AT1G71695, AT1G74470, AT2G20870, AT2G20920, AT2G33420, AT2G37220, AT2G43540, AT2G43560, AT2G44120, AT3G04550, AT3G11630, AT3G16370, AT3G21620,
AT3G47380, AT4G01040, AT4G01150, AT4G18970, AT4G29020, AT4G32340, AT5G35100, AT5G58950, AT5G60580, BCA4, BOP1, BT2, CA2, CLP2, COL1, COPT1, CP5, CPD, CRD1, CT-BMY, DEG1, DOGT1, ELI3-2, ENODL2, ERD2,
ESP, EXPA1, EXPA8, FBA1, FBA2, FD1, FLA8, FTSH1, GAMMA-VPE, GAPB, GASA1, GER1, GER3, GLDP2, GS2, GUN5, HCF153, HCF244, HPR, LCR68, LHCA1, LHCA2, LHCA3, Lhca6, LHCB2.1,
LHCB2.3, LHCB3, LHCB4.1, LHCB5, LHCB6, LIL3:1, LIP1, MEE59, MLO13, MO1, MYBL2, NARA5, NCED4, NOI, NTMC2T5.1, OFP11, OFP16, PAO2, PDE334, PDF1, PDX1L4, PETC, PETE1, PGR5-LIKE A, PHOT1,
PIF4, PIN3, PIN7, PIP1;5, PIP2E, PMAT2, PMDH2, PORB, PRP2, PSAD-1, PSAE-1, PSAE-2, PSAH-1, PSAH2, PSAK, PSAL, PSAN, PSBO2, PSBP-1, PSBQA, PSBW, PSBX, PSBY, PSI-P, PTAC16,
RBP31, RD2, ROPGEF12, RPL4, SEP3, SLD1, SQE3, TCH2, TIP2, TRXF1, TRXF2, TUB5, WOX14, XTH12, XTH4

Collection: Literature
